all-trans-farnesol biosynthesis

Organisms with evidence: Saccharomyces cerevisiae
Source: MetaCyc

Identifier: PWY-6859
Synonyms: trans; trans-farnesol biosynthesis
Pathway class: Sesquiterpenoid Biosynthesis
Expected taxonomic range: Eukaryota
Key reactions: (2E,6E)-farnesyl diphosphate phosphatase
References: PMID 18303110, 16484724

Summary:
Background

There is growing need to find renewable biologically produced compounds as replacements for petroleum-based fuels. Due to the branched and ringed structures found in their hydrocarbon chain, isoprenoid compounds have the potential to be used as biofuels. The branching improves the cetane number (a measurement of the combustion quality) of fuel mixtures [Murley09]. The C15 isoprenoid compound farnesol is a putative biodiesel with a cetane number that falls withing the expected range for petroleum diesel.

Biodiesel has both disadvantages and advantages compared to petroleum diesel. The disadvantages include biodiesel having poorer cold weather characteristics, producing higher nitrous oxide emissions and a greater ability to oxidize. The advantages include biodiesel being derived from a renewable source, having a lower sulfur content and hence lower oxidized sulfur emissions, increased lubricity and lower carbon monoxide emissions.

Isoprenoid compounds are derived from isopentenyl pyrophosphate (IPP) and dimethyl alleyl diphosphate (DMAPP). These two compounds can be derived from two distinct pathways: the mevalonate pathway I (MVA) and the methylerythritol phosphate pathway I (MEP), also known as deoxyxylulose pathway. The MVA pathway is more energetically favorable than the MEP pathway as it generates protons which can be used to generate ATP, and does not require an input of ATP per se [Murley09].

About this Pathway

Isopentenyl diphosphate (IPP) and dimethylallyl diphosphate (DMAPP) are both derived from either the MVA or MEP pathways [PMID 18303110]. These compounds are precursors to E,E farnesyl diphosphate, an intermediate in the putative biodiesel farnesol biosynthesis [PMID 16484724].

A soluble form of phosphatase capable of converting farnesyl diphosphate (FPP) to E,E-farnesol was identified in Saccharomyces cerevisiae [PMID 16484724]. The purified FPP phosphatase is a truncated form of alkaline phosphatase [PMID 16484724].

FPP can also be converted to farnesane, another valuable diesel fuel, but this does not occur naturally in a biological system.

Reactions in order:
1. isopentenyl diphosphate <=> prenyl diphosphate (EC 5.3.3.2; IPPISOM-RXN)
   enzyme: IPP isomerase [Saccharomyces cerevisiae], encoded by IDI1 (YPL117C); located in cytoplasm
   enzyme: isopentenyl diphosphate isomerase [Arabidopsis thaliana], encoded by IPP2 (At3g02780), IPP1 (At5g16440)
   enzyme: isopentenyl-diphosphate delta-isomerase [Homo sapiens], encoded by IDI1 (Q13907); activated by Mg2+ (allosteric); located in peroxisome
   enzyme: isopentenyl-diphosphate Δ-isomerase [Escherichia coli], encoded by idi (b2889); cofactors: Zn2+, Mg2+; inhibited by bromohydrin of isopentenyl pyrophosphate, iodoacetamide; located in cytosol
   enzyme: isopentenyl-diphosphate delta-isomerase [Homo sapiens], encoded by IDI2 (Q9BXS1); located in peroxisome
   enzyme: isopentenyl-diphosphate δ-isomerase [Sulfolobus shibatae], encoded by fni (J5U23_00185); cofactors: Mg2+, FMN
   enzyme: isopentenyl pyrophosphate isomerase, gene not recorded
   enzyme: IPP isomerase [Halobacterium sp. NRC-1], encoded by idiA (A0A4D6GUU4)
   enzyme: IPP isomerase [Methanocaldococcus jannaschii], encoded by fni (MJ0862)
   follows step 2
2. prenyl diphosphate + isopentenyl diphosphate => geranyl diphosphate + diphosphate (EC 2.5.1.1; GPPSYN-RXN)
   enzyme: dimethylallyltransferase [Saccharomyces cerevisiae], encoded by FPP1 (YJL167W); located in cytoplasm
   enzyme: dimethylallyltransferase [Homo sapiens], encoded by FDPS (P14324); cofactors: Mg2+
   enzyme: geranyl pyrophosphate synthase [Hevea brasiliensis], encoded by hbgg (Q94ID7)
   enzyme: geranyl diphosphate synthase [Penicillium aethiopicum], encoded by VrtD (D7PHZ5)
   enzyme: geranylpyrophosphate synthase [Arabidopsis thaliana], encoded by GPPS (At2g34630); located in chloroplast
   enzyme: dimethylallyltranstransferase [Methanothermobacter marburgensis], encoded by idsA (MTBMA_c05390); activated by Mn2+ (allosteric), Mg2+ (allosteric)
   enzyme: geranyl pyrophosphate synthase [Mentha x piperita], encoded by GPPS-lsu (Q9SBR3) + GPPS-ssu (Q9SBR4); inhibited by zoledronate (competitive), pamidronate, minodronate (competitive), alendronate, herbicide 14A, risedronate
   enzyme: geranyl diphosphate synthase, gene not recorded (protein GPPS.SSU + GPPS.LSU)
   enzyme: geranyl diphosphate synthase, gene not recorded (protein stellata-2,6,19-triene synthase); cofactors: Mg2+
   enzyme: geranyl pyrophosphate synthase [Capsicum annuum], encoded by GGPPS (P80042)
   enzyme: dimethylallyltransferase [Homo sapiens], encoded by GGPS1 (O95749)
   enzyme: dimethylallyltranstransferase [Artemisia annua], encoded by FPS1 (CTI12_AA043570)
   enzyme: dimethylallyltranstransferase [Arabidopsis thaliana], encoded by FPS1 (At5g47770)
   enzyme: geranyl diphosphate synthase [Escherichia coli], encoded by ispA (b0421); cofactors: Mg2+; inhibited by iodoacetamide; located in cytosol
   enzyme: geranyl diphosphate synthase [Ips pini], encoded by GPPS (Q58GE8)
   enzyme: geranyl diphosphate synthase [Clarkia breweri], encoded by GPPS.LSU, GPPS.SSU
   enzyme: geranyl diphosphate synthase [Aspergillus stellatus], encoded by Stl-SS
3. geranyl diphosphate + isopentenyl diphosphate => (2E,6E)-farnesyl diphosphate + diphosphate (EC 2.5.1.10; FPPSYN-RXN)
   enzyme: farnesyl diphosphate synthase, gene not recorded (protein stellata-2,6,19-triene synthase); cofactors: Mg2+
   enzyme: ω,E,E-farnesyl diphosphate synthase [Homo sapiens], encoded by GGPS1 (O95749)
   enzyme: ω,E,E-farnesyl diphosphate synthase [Ginkgo biloba], encoded by FPS (Q5YJK5); located in cytosol
   enzyme: ω,E,E-farnesyl diphosphate synthase [Mycobacterium tuberculosis], encoded by Rv3398c; cofactors: Mg2+
   enzyme: ω,E,E-farnesyl diphosphate synthase [Capsicum annuum], encoded by GGPPS (P80042)
   enzyme: ω,E,E-farnesyl diphosphate synthase [Arabidopsis thaliana], encoded by FPS1 (At5g47770), FPS2 (At4g17190)
   enzyme: ω,E,E-farnesyl diphosphate synthase [Methanothermobacter marburgensis], encoded by idsA (MTBMA_c05390); activated by Mg2+ (allosteric), Mn2+ (allosteric)
   enzyme: farnesyl diphosphate synthase [Escherichia coli], encoded by ispA (b0421); cofactors: Mg2+; inhibited by iodoacetamide; located in cytosol
   enzyme: ω,E,E-farnesyl diphosphate synthase [Homo sapiens], encoded by FDPS (P14324); cofactors: Mg2+
   enzyme: farnesyl pyrophosphate synthase [Hevea brasiliensis], encoded by hbgg (Q94ID7)
   enzyme: farnesyl diphosphate synthase, gene not recorded (protein phomopsene synthase)
   enzyme: ω,E,E-farnesyl diphosphate synthase [Saccharomyces cerevisiae], encoded by FPP1 (YJL167W); located in cytoplasm
   enzyme: farnesyl diphosphate synthase [Solanum lycopersicum], encoded by LeFPS1 (O65004); cofactors: Mg2+
   enzyme: farnesyl diphosphate synthase [Diaporthe amygdali], encoded by PS
   enzyme: farnesyl diphosphate synthase [Aspergillus stellatus], encoded by Stl-SS
4. (2E,6E)-farnesyl diphosphate + H2O => (2E,6E)-farnesol + diphosphate (EC 3.1.7.6; RXN-8617)
   enzyme: (E,E,)-farnesol synthase [Zea mays], encoded by TPS1 (GRMZM2G049538)
   enzyme: (2E,6E)-farnesyl diphosphate phosphatase [Saccharomyces cerevisiae], encoded by Pho8 (YDR481C); located in cytoplasm

Genes (29): IDI1, IPP2, idi, IDI2, fni, IPP1, idiA, FPP1, FDPS, hbgg, VrtD, GPPS, idsA, GPPS-lsu, GPPS-ssu, GGPPS, GGPS1, FPS1, ispA, GPPS.LSU, GPPS.SSU, Stl-SS, FPS, Rv3398c, FPS2, LeFPS1, PS, TPS1, Pho8
